5'-Phosphoribosylglycinamide + 5,10-Methenyltetrahydrofolate + H2O <=> 5'-Phosphoribosyl-N-formylglycinamide + Tetrahydrofolate
KEGG reaction R04326

[Equation]
5'-Phosphoribosylglycinamide + 5,10-Methenyltetrahydrofolate + H2O <=> 5'-Phosphoribosyl-N-formylglycinamide + Tetrahydrofolate

[Compounds]
H2O (C00001, H2O)
Tetrahydrofolate (C00101, C19H23N7O6)
5,10-Methenyltetrahydrofolate (C00445, C20H22N7O6)
5'-Phosphoribosylglycinamide (C03838, C7H15N2O8P)
5'-Phosphoribosyl-N-formylglycinamide (C04376, C8H15N2O9P)

[Substrate-product pairs]
5'-Phosphoribosylglycinamide / 5'-Phosphoribosyl-N-formylglycinamide (RC00197)
Tetrahydrofolate / 5,10-Methenyltetrahydrofolate (RC01128)

[Pathways]
One carbon pool by folate (map00670)
Metabolic pathways (map01100)

[Enzymes]
phosphoribosylglycinamide formyltransferase 1 (EC 2.1.2.2)

[Orthologs]
phosphoribosylglycinamide formyltransferase (K00601): budding yeast ADE8; Arabidopsis AT1G31220
phosphoribosylglycinamide/phosphoribosylaminoimidazolecarboxamide formyltransferase (purNH, K01492)
phosphoribosylglycinamide formyltransferase 1 (purN, K11175): E. coli purN
phosphoribosylamine--glycine ligase / phosphoribosylglycinamide formyltransferase / phosphoribosylformylglycinamidine cyclo-ligase (GART, K11787): human GART

[Cross-references]
RHEA: 31134
